Relations of Homo sapiens SNAP91 in Comparative Toxicogenomics Database, through Pathway Commons
Pathway Commons computed the links between genes from records about chemicals. Many just mean that two genes share a chemical or a treatment in the cited papers.

SNAP91 has its expression controlled by NOG [PMID 27188386].
SNAP91 is affected by 5-aza-2'-deoxycytidine [PMID 23300844]; CGP 52608 [PMID 28238834]; N(alpha)-methyl-L-tryptophan [PMID 31054353]; all-trans-retinoic acid [PMID 21934132]; arsenite(3-) [PMID 23974009]; benzo[a]pyrene [PMID 27901495]; butanal [PMID 26079696]; cisplatin [PMID 23300844, 27392435]; cytarabine [PMID 21198554]; dorsomorphin [PMID 27188386]; doxorubicin [PMID 29803840]; ivermectin [PMID 32959892]; lead(0) [PMID 28903495]; mercury dibromide [PMID 26272509, 27188386]; methylmercury chloride [PMID 28001369]; trichostatin A [PMID 24935251, 26272509, 27188386]; triclosan [PMID 30510588]; uranium atom [PMID 15672453]; valproic acid [PMID 24935251, 25979313, 28001369].
SNAP91 is in a complex with RORA.